# p53 (PW123686)

Organism: Homo sapiens
Category: Signaling

## Proteins
Cellular tumor antigen p53 (TP53, P04637); Serine-protein kinase ATM (ATM, Q13315); E3 ubiquitin-protein ligase Mdm2 (MDM2, Q00987); Metalloproteinase inhibitor 3 (TIMP3, P35625); Ubiquitin-conjugating enzyme E2 D2 (UBE2D2, P62837); Apoptosis regulator BAX (BAX, Q07812); Apoptosis regulator Bcl-2 (BCL2, P10415); Cyclin-dependent kinase inhibitor 1 (CDKN1A, P38936); Growth arrest and DNA damage-inducible protein GADD45 beta (GADD45B, O75293); Proliferating cell nuclear antigen (PCNA, P12004); Apoptotic protease-activating factor 1 (APAF1, O14727); G1/S-specific cyclin-D1 (CCND1, P24385); Cyclin-dependent kinase 4 (CDK4, P11802); Retinoblastoma-associated protein (RB1, P06400); Transcription factor E2F1 (E2F1, Q01094); Cyclin-dependent kinase 2 (CDK2, P24941); G1/S-specific cyclin-E1 (CCNE1, P24864)

## Compounds and other labels in the diagram
Apoptosis; CCND1; Phosphate; Proteasome